MNXR202029: lipopolysaccharide heptosyltransferase I

Reaction: ADP-L-glycero-beta-D-manno-heptose (MNXM1108522) + an alpha-Kdo-(2->4)-alpha-Kdo-(2->6)-lipid A (MNXM1133696) = an L-alpha-D-Hep-(1->5)-[alpha-Kdo-(2->4)]-alpha-Kdo-(2->6)-lipid A (MNXM1561200) + H(+) (MNXM1) + ADP (MNXM40333)
Mass and charge balanced.
EC numbers: 2.4.99.23 (lipopolysaccharide heptosyltransferase I)

The same reaction in each source database:
- Rhea 74067: an alpha-Kdo-(2->4)-alpha-Kdo-(2->6)-lipid A + ADP-L-glycero-beta-D-manno-heptose = an L-alpha-D-Hep-(1->5)-[alpha-Kdo-(2->4)]-alpha-Kdo-(2->6)-lipid A + ADP + H(+)
